RHEA:61544: ent-kaur-16-en-19-al + 2 reduced [2Fe-2S]-[ferredoxin] + O2 + H(+) = ent-kaur-16-en-19-oate + 2 oxidized [2Fe-2S]-[ferredoxin] + H2O

Left side:
- ent-kaur-16-en-19-al: CHEBI:15418; formula C20H30O, charge 0; SMILES C=C1C[C@@]23CC[C@H]4[C@@](C)(CCC[C@@]4(C)C=O)[C@@H]2CC[C@H]1C3
- O2 [dioxygen]: CHEBI:15379; formula O2, charge 0; SMILES O=O
- H(+) [hydron]: CHEBI:15378; formula H, charge 1; SMILES [H+]
- 2 x reduced [2Fe-2S]-[ferredoxin]: GENERIC:10001; reactive part [2Fe-2S](1+) (CHEBI:33738)
Right side:
- ent-kaur-16-en-19-oate: CHEBI:57297; formula C20H29O2, charge -1; SMILES C=C1C[C@@]23CC[C@H]4[C@@](C)(CCC[C@@]4(C)C(=O)[O-])[C@@H]2CC[C@@H]1C3
- H2O [water]: CHEBI:15377; formula H2O, charge 0; SMILES O
- 2 x oxidized [2Fe-2S]-[ferredoxin]: GENERIC:10000; reactive part [2Fe-2S](2+) (CHEBI:33737)
Reaction SMILES (left to right): [H]C(=O)[C@]1(C)CCC[C@]2(C)[C@]1([H])CC[C@]13CC(=C)[C@@H](CC[C@]12[H])C3.S1[Fe]S[Fe+]1.S1[Fe]S[Fe+]1.O=O.[H+]>>[H][C@]12CC[C@]34CC(=C)[C@H](CC[C@@]3([H])[C@]1(C)CCC[C@@]2(C)C(=O)[O-])C4.S1[Fe+]S[Fe+]1.S1[Fe+]S[Fe+]1.[H]O[H]
Status: approved, chemically balanced.

Literature: PMID:27842068, PMID:28858359
